One subsystem of Recon3D, a genome-scale metabolic model of Homo sapiens, version 3.01: 1146 reactions and 94 genes (part 4 of 8).

- 4 H2O + 4 NAD+ + 4 CoA + 4 FAD + Palmitoyl Coenzyme A (N-C16:0 Coenzyme A) -> 4 H+ + 4 NADH + 4 Acetyl Coenzyme A + 4 FADH2 + Octanoyl Coenzyme A (N-C8:0 Coenzyme A) in the mitochondrion. Beta Oxidation of Long Chain Fatty Acid (EC 4.2.1.74), encoded by ACADS or ACADM. _4 rounds of beta ox c16:0 -> c8:0, 4 step FAO lumped for 2 rounds  also includes EC 1.1.1.35, 1.1.1.211, 1.3.3.6, 4.2.1.17, 4.2.1.74 NJ
- NADP+ + Palmitoyl Coenzyme A (N-C16:0 Coenzyme A) <-> H+ + NADPH + Trans-Hexadec-2-Enoyl Coenzyme A in the mitochondrion. Trans-Hexadec-2-Enoyl Coenzyme A Reductase (EC 1.3.1.38), encoded by PECR or MECR. PMID 12654921.
- 4 H2O + 4 NAD+ + 4 CoA + 3 FAD + Trans-Hexadec-2-Enoyl Coenzyme A -> 4 H+ + 4 NADH + 4 Acetyl Coenzyme A + 3 FADH2 + Octanoyl Coenzyme A (N-C8:0 Coenzyme A) in the mitochondrion. Beta Oxidation Fatty Acid (EC 4.2.1.74), encoded by ACADM or ACADS. _4 rounds of beta ox, 1 loss of degree of unsat -> only 3 fad oxidized c16:1 -> c8:0 4 step FAO lumped for 2 rounds  also includes EC 1.1.1.35, 1.1.1.211, 1.3.3.6, 4.2.1.17, 4.2.1.74 NJ
- Palmitoyl Coenzyme A (N-C16:0 Coenzyme A) + Ubiquinone-10 -> Trans-Hexadec-2-Enoyl Coenzyme A + Ubiquinol-10 in the mitochondrion. Palmitoyl Coenzyme A:Oxygen 2-Oxidoreductase (EC 1.3.99.3), encoded by ACADVL or ACOX3 or ACADL or ACADM or ACOX1. PMID 17603022, 1774065, 3597357, 6240978, 7876265.
- H2O + NAD+ + CoA + FAD + Palmitoyl Coenzyme A (N-C16:0 Coenzyme A) -> H+ + NADH + Acetyl Coenzyme A + FADH2 + Myristoyl Coenzyme A in the mitochondrion. Fatty Acid Beta Oxidation (C16->C14), Mitochondrial, encoded by ACADVL and HADHA and HADHB. PMID 20195903, 20490924. mitochondrial beta oxidation
- H2O + FAD + Palmitoyl Coenzyme A (N-C16:0 Coenzyme A) -> FADH2 + 3-Hydroxyhexadecanoyl Coenzyme A in the mitochondrion. Fatty Acid Beta Oxidation (C16->C16Oh), Mitochondrial, encoded by ACADVL and HADHA. PMID 9510849.
- 3-Hydroxyhexadecanoyl Coenzyme A [mitochondrion] <-> 3-Hydroxyhexadecanoyl Coenzyme A [cytosol]. Transport of 3-Hydroxyhexadecanoylcoa from Mitochondria into the Cytosol, encoded by DBI. PMID 20511713, 11859412, 16908521, 8001684. acyl coA binding protein is localized in cytosol, nucelus, golgi, E.R., mitochondrial inter memebrane space. In mitochondria its released when the integrity of the organelle is compromised. It has wide role in lipid metabolism, also acts as a coA transporter between different cellular compartments. can transport accumulated acyl coAs from cutosol into mitochondria for beta oxidation or into cytosol for either transport into other compartemnts or for elliciting signalling cascades.
- FAD + Palmitoyl Coenzyme A (N-C16:0 Coenzyme A) -> FADH2 + Trans-Hexadec-2-Enoyl Coenzyme A in the mitochondrion. Medium-Chain Acyl Coenzyme A Dehydrogenase (EC 1.3.8.7, 1.3.8.8, 1.3.8.9, 1.3.99.-), encoded by ACADVL or ACADL or ACADM or ACAD9. PMID 13295225, 1540149.
- H2O + NAD+ + CoA + FAD + (8Z,11Z,14Z,17Z)-Eicosatetraenoyl Coenzyme A -> H+ + NADH + Acetyl Coenzyme A + FADH2 + Stearidonoyl Coenzyme A in the mitochondrion. Beta Oxidation Fatty Acid (EC 4.2.1.74), encoded by ACADS or ACADM. _1 rounds of beta ox c20:4 -> c18:4 4 step FAO lumped for 2 rounds  also includes EC 1.1.1.35, 1.1.1.211, 1.3.3.6, 4.2.1.17, 4.2.1.74 NJ
- 9 H2O + 9 NAD+ + 9 CoA + 5 FAD + (8Z,11Z,14Z,17Z)-Eicosatetraenoyl Coenzyme A -> 9 H+ + 9 NADH + 10 Acetyl Coenzyme A + 5 FADH2 in the mitochondrion. Enoyl Coenzyme A Hydratase (EC 4.2.1.17, 1.1.1.35, 1.1.1.211, 1.3.8.7, 1.3.8.8, 1.3.8.9, 2.3.1.16), encoded by ACAA1 or HSD17B10 or ACADVL or HADHA or ACADL or ACADM or ECHS1 or HADHB or HADH or ACAA2 or ACAD9.
- H2O + NAD+ + CoA + 4,8 Dimethylnonanoyl Coenzyme A -> H+ + NADH + Acetyl Coenzyme A + 2,6 Dimethylheptanoyl Coenzyme A in the mitochondrion. Beta Oxidation of Long Chain Fatty Acid (EC 1.3.99.3), encoded by ACADM. PMID 9819701. TV Other enzymes: 1.3.3.6, 4.2.1.74, 4.2.1.17, 1.1.1.35, 1.1.1.211 1 round of beta ox of branched chain FA from peroxisome NJ
- H2O + NAD+ + CoA + FAD + 4,8 Dimethylnonanoyl Coenzyme A -> 3 H+ + NADH + Acetyl Coenzyme A + FADH2 + 2,6-Dimethyl Heptanoyl Coenzyme A in the mitochondrion. Fatty Acid Beta Oxidation (C9Br->C7Br), Mitochondrial, no gene assigned. PMID 9469587, 9714723, 11591435. First cycle of mitochondrial beta oxidation. The mitochondrial acylcoA dehydrogenases cannot act on branched chain fatty acids so no GPR association could be found for this reaction. Recon 1 mentions ACADM gene with this reaction. In Recon 1, the neutral formula for dmnoncoa should be corrected to C32H56N7O17P3S (HMDB11604) and charged formula to C32H52N7O17P3S with -4 as the charge. Therefore the reaction appears unbalanced here.
- FAD + 4,8 Dimethylnonanoyl Coenzyme A -> 2 H+ + FADH2 + 4(R),8-Dimethyl-Trans-2-Nonenoyl Coenzyme A in the mitochondrion. Medium-Chain Acyl Coenzyme A Dehydrogenase (EC 1.3.8.7, 1.3.8.8), encoded by ACADL or ACADM. PMID 10407780, 9819701, 9469587.
- FAD + 4(R),8-Dimethyl-Nonanoyl Coenzyme A <-> FADH2 + 4(R),8-Dimethyl-Trans-2-Nonenoyl Coenzyme A in the mitochondrion. RE3184M (EC 1.3.99.3), encoded by ACADM or ACADL or ACADSB. PMID 10407780, 9469587, 9819701.
- H2O + 4(R),8-Dimethyl-Trans-2-Nonenoyl Coenzyme A <-> 3(S)-Hydroxy-4(R),8-Dimethyl-Nonanoyl Coenzyme A in the mitochondrion. Enoyl Coenzyme A Hydratase (EC 4.2.1.17), encoded by ECHS1 or HADHA or EHHADH or HADHB. PMID 10407780, 9469587, 9819701.
- NAD+ + 3(S)-Hydroxy-4(R),8-Dimethyl-Nonanoyl Coenzyme A <-> H+ + NADH + 3-Oxo-4(R),8-Dimethyl-Nonanoyl Coenzyme A in the mitochondrion. 3-Hydroxyacyl Coenzyme A Dehydrogenase (EC 1.1.1.35), encoded by HADHA or HSD17B4 or EHHADH or HADH or HSD17B10 or HADHB. PMID 10407780, 9469587, 9819701.
- H2O + NAD+ + CoA + FAD + Dihomo-Gamma-Linolenyl Coenzyme A -> H+ + NADH + Acetyl Coenzyme A + FADH2 + Gamma-Linolenoyl Coenzyme A in the mitochondrion. Beta Oxidation of Fatty Acid (EC 4.2.1.74), encoded by ACADS or ACADM. c20:3 -> c18:3 4 step FAO lumped also includes EC 1.1.1.35, 1.1.1.211, 1.3.3.6, 4.2.1.17, 4.2.1.74 NJ
- 2 H2O + 2 NAD+ + 2 CoA + (4Z,7Z,10Z,13Z,16Z)-Docosapentaenoyl Coenzyme A -> 2 H+ + 2 NADH + 2 Acetyl Coenzyme A + Gamma-Linolenoyl Coenzyme A in the mitochondrion. Beta Oxidation of Fatty Acid (EC 4.2.1.74), encoded by ACADM or ACADS. _2 rounds of beta-ox, plus a loss of 2 degrees of desatuartion, so no fad is oxidized peroxisomal (very long chain FA) c22:5,n-6 -> c18:3, n-6 - final '6' in abbreviation indicates omega6 FA 4 step FAO lumped for 2 rounds  also includes EC 1.1.1.35, 1.1.1.211, 1.3.3.6, 4.2.1.17, 4.2.1.74 NJ
- H2O + Oxygen + NAD+ + CoA + (4Z,7Z,10Z,13Z,16Z)-Docosapentaenoyl Coenzyme A -> H+ + NADH + Acetyl Coenzyme A + Hydrogen Peroxide + Eicosa-5,8,11,14,17-All-Cis-Pentaenoyl Coenzyme A in the mitochondrion. Beta Oxidation of Long Chain Fatty Acid (EC 4.2.1.74), encoded by ACADS or ACADM. _1 round beta ox - c22:5,n-3 -> c20:5, n-3 - final '3' in abbreviation indicates omega3 FA 4 step FAO lumped for 2 rounds  also includes EC 1.1.1.35, 1.1.1.211, 1.3.3.6, 4.2.1.17, 4.2.1.74 NJ
- FAD + (4Z,7Z,10Z,13Z,16Z)-Docosapentaenoyl Coenzyme A -> FADH2 + 2,4,7,10,13,16-Docosahexenoyl Coenzyme A in the mitochondrion. Fatty Acid Beta Oxidation (C22:5->C22:6), Mitochondrial, encoded by ACADVL. acyl coA dehydrogenase
- H+ + NADPH + 2,4,7,10,13,16-Docosahexenoyl Coenzyme A -> NADP+ + 3,7,10,13,16-Docosapentenoyl Coenzyme A in the mitochondrion. Fatty Acid Beta Oxidation (C22:6->C22:5), Mitochondrial, encoded by DECR1. PMID 7818482. 2,4-dienoyl coA reductase
- 3,7,10,13,16-Docosapentenoyl Coenzyme A -> 2,7,10,13,16-Docosapentenoyl Coenzyme A in the mitochondrion. Isomerization (C22:5), Mitochondrial, encoded by ECI1. cis-delta3->trans-delta2 isomerase
- H2O + NAD+ + CoA + 2,7,10,13,16-Docosapentenoyl Coenzyme A -> H+ + NADH + Acetyl Coenzyme A + 5,8,11,14-Eicosatetraenoyl Coenzyme A in the mitochondrion. Fatty Acid Beta Oxidation (C22:5->C20:4), Mitochondrial, encoded by HADHA and HADHB. PMID 20195903, 20490924.
- H2O + NAD+ + CoA + FAD + 5,8,11,14-Eicosatetraenoyl Coenzyme A -> H+ + NADH + Acetyl Coenzyme A + FADH2 + 3,6,9,12-Octadecatetraenoyl Coenzyme A in the mitochondrion. Fatty Acid Beta Oxidation (C20:4->C18:4), Mitochondrial, encoded by ACADVL and HADHA and HADHB. PMID 20195903, 20490924.
- 3,6,9,12-Octadecatetraenoyl Coenzyme A -> 2,6,9,12-Octadecatetraenoyl Coenzyme A in the mitochondrion. Isomerization of (C18:4), Mitochondrial, encoded by ECI1. cis-delta3->trans-delta2 isomerase
- H2O + NAD+ + CoA + 2,6,9,12-Octadecatetraenoyl Coenzyme A -> H+ + NADH + Acetyl Coenzyme A + 4,7,10-Hexadecatrienoyl Coenzyme A in the mitochondrion. Fatty Acid Beta Oxidation (C18:4->C16:3), Mitochondrial, encoded by HADHA and HADHB. PMID 20195903, 20490924. beta oxidation
- 10 H2O + 10 NAD+ + 10 CoA + 5 FAD + (4Z,7Z,10Z,13Z,16Z)-Docosapentaenoyl Coenzyme A -> 10 H+ + 10 NADH + 11 Acetyl Coenzyme A + 5 FADH2 in the mitochondrion. Enoyl Coenzyme A Hydratase (EC 4.2.1.17, 1.1.1.35, 1.1.1.211, 1.3.8.7, 1.3.8.8, 1.3.8.9, 2.3.1.16), encoded by ACAA1 or HSD17B10 or ACADVL or HADHA or ACADL or ACADM or ECHS1 or HADHB or HADH or ACAA2 or ACAD9.
- FAD + Cervonyl Coenzyme A -> FADH2 + 2,4,7,10,13,16,19-Docosaheptenoyl Coenzyme A in the mitochondrion. Fatty Acid Beta Oxidation (C22:6->C22:7), Mitochondrial, encoded by ACADVL. acyl coA dehydrogenase
- H+ + NADPH + 2,4,7,10,13,16,19-Docosaheptenoyl Coenzyme A -> NADP+ + 3,7,10,13,16,19-Docosahexenoyl Coenzyme A in the mitochondrion. Fatty Acid Beta Oxidation (C22:7->C22:6), Mitochondrial, encoded by DECR1. PMID 7818482. 2,4-dienoyl coA reductase
- 3,7,10,13,16,19-Docosahexenoyl Coenzyme A -> 2,7,10,13,16,19-Docosahexenoyl Coenzyme A in the mitochondrion. Isomerization (C22:6), Mitochondrial, encoded by ECI1. cis-delta3->trans-delta2 isomerase
- H2O + NAD+ + CoA + 2,7,10,13,16,19-Docosahexenoyl Coenzyme A -> H+ + NADH + Acetyl Coenzyme A + 5,8,11,14,17-Eicosapentenoyl Coenzyme A in the mitochondrion. Fatty Acid Beta Oxidation (C22:6->C20:5), Mitochondrial, encoded by ACADVL and HADHA and HADHB. PMID 20195903, 20490924. one cycle of beta oxidation
- H2O + NAD+ + CoA + FAD + 5,8,11,14,17-Eicosapentenoyl Coenzyme A -> H+ + NADH + Acetyl Coenzyme A + FADH2 + 3,6,9,12,15-Octadecapentenoyl Coenzyme A in the mitochondrion. Fatty Acid Beta Oxidation (C20:5->C18:5), Mitochondrial, encoded by ACADVL and HADHA and HADHB. PMID 20195903, 20490924. one cycle of beta oxidation
- 3,6,9,12,15-Octadecapentenoyl Coenzyme A -> 2,6,9,12,15-Octadecapentenoyl Coenzyme A in the mitochondrion. Isomerization (C18:5), Mitochondrial, encoded by ECI1. cis-delta3->trans-delta2 isomerase
- H2O + NAD+ + CoA + 2,6,9,12,15-Octadecapentenoyl Coenzyme A -> H+ + NADH + Acetyl Coenzyme A + 4,7,10,13-Hexadecatetraenoyl Coenzyme A in the mitochondrion. Fatty Acid Beta Oxidation (C18:5->C16:4), Mitochondrial, encoded by ACADVL and HADHA and HADHB. PMID 20195903, 20490924.
- H2O + 5,8,11,14,17-Eicosapentenoyl Coenzyme A -> H+ + CoA + 5,8,11,14,17-Eicosapentenoic Acid in the mitochondrion. Hydrolysis of 5, 8, 11, 14, 17-Eicosapentenoylcoa to 5, 8, 11, 14, 17-Eicosapentenoic Acid (EC 3.1.2.2), encoded by ACOT2 or ACOT7 or ACOT8 or ACOT13. PMID 11755680. Acyl-CoA thioesterases are a group of enzymes that catalyze the hydrolysis of acyl-CoAs to the free fatty acid and coenzyme A (CoASH), providing the potential to regulate intracellular levels of acyl-CoAs, free fatty acids and CoASH. These enzymes are localized in almost all cellular compartments such as endoplasmic reticulum, cytosol, mitochondrial and peroxisomes. Acyl-CoA thioesterases are highly regulated by peroxisome proliferator-activated receptors (PPARs), and other nutritional factors, which has led to the conclusion that they are involved in lipid metabolism. Cellular locations of th
- 5 H2O + 5 NAD+ + 5 CoA + 4 FAD + Octadecenoyl Coenzyme A (N-C18:1 Coenzyme A) -> 5 H+ + 5 NADH + 5 Acetyl Coenzyme A + 4 FADH2 + Octanoyl Coenzyme A (N-C8:0 Coenzyme A) in the mitochondrion. Beta Oxidation Fatty Acid (EC 4.2.1.74), encoded by ACADM or ACADS. _5 rounds of beta ox, 1 loss of degree of unsat -> 4 fad oxidized c18:1 -> c8:0 4 step FAO lumped for 2 rounds  also includes EC 1.1.1.35, 1.1.1.211, 1.3.3.6, 4.2.1.17, 4.2.1.74 NJ
- FAD + Octadecenoyl Coenzyme A (N-C18:1 Coenzyme A) -> FADH2 + Trans,Cis-Octadeca-2,9-Dienoyl Coenzyme A in the mitochondrion. Long-Chain-Acyl Coenzyme A Dehydrogenase (EC 2.3.1.86), encoded by ACADL.
- H2O + Trans,Cis-Octadeca-2,9-Dienoyl Coenzyme A -> (S)-3-Hydroxyoleyleoyl Coenzyme A in the mitochondrion. Long-Chain-Acyl Coenzyme A Dehydrogenase (EC 2.3.1.86), encoded by HADHA and EHHADH and ECHS1.
- NAD+ + (S)-3-Hydroxyoleyleoyl Coenzyme A -> H+ + NADH + 3-Oxooleoyl Coenzyme A in the mitochondrion. Long-Chain-Acyl Coenzyme A Dehydrogenase (EC 2.3.1.86), encoded by (HSD17B10 and EHHADH and HSD17B4) or (HADH and EHHADH and HSD17B4).
- CoA + 3-Oxooleoyl Coenzyme A -> Acetyl Coenzyme A + Palmitoleyl Coenzyme A in the mitochondrion. Long-Chain-Acyl Coenzyme A Dehydrogenase (EC 2.3.1.86), encoded by (ACAA2 and HADHB) or (HADHB and ACAA1).
- CoA + 3-Oxooleoyl Coenzyme A -> Acetyl Coenzyme A + 7Z-Hexadecenoyl Coenzyme A in the mitochondrion. Acetyl Coenzyme A C-Acyltransferase (EC 2.3.1.16, 1.1.1.211), encoded by HADHA or HADHB or ACAA2.
- FAD + 7Z-Hexadecenoyl Coenzyme A -> FADH2 + Trans,Cis-Hexadeca-2,7-Dienoyl Coenzyme A in the mitochondrion. Medium-Chain Acyl Coenzyme A Dehydrogenase (EC 1.3.8.7, 1.3.8.8, 1.3.8.9, 1.3.99.-), encoded by ACADVL or ACADL or ACADM or ACAD9. PMID 1047780, 8973539, 11135616.
- H2O + Trans,Cis-Hexadeca-2,7-Dienoyl Coenzyme A -> (S)-3-Hydroxy-7-Hexadecenoyl Coenzyme A in the mitochondrion. Enoyl Coenzyme A Hydratase (EC 4.2.1.17), encoded by HADHA or ECHS1. PMID 9920399, 10407780, 9568246, 7923814.
- NAD+ + (S)-3-Hydroxy-7-Hexadecenoyl Coenzyme A -> H+ + NADH + 3-Oxo-7-Hexadecenoyl Coenzyme A in the mitochondrion. 3-Hydroxyacyl Coenzyme A Dehydrogenase (EC 1.1.1.35, 1.1.1.211), encoded by HSD17B10 or HADHA or HADH. PMID 7923814, 8319713, 11427448, 9920399.
- CoA + 3-Oxo-7-Hexadecenoyl Coenzyme A -> Acetyl Coenzyme A + 5Z-Tetradecenoyl Coenzyme A in the mitochondrion. Acetyl Coenzyme A C-Acyltransferase (EC 2.3.1.16, 1.1.1.211), encoded by HADHA or HADHB or ACAA2. PMID 7923814, 9920399, 9568246.
- FAD + 5Z-Tetradecenoyl Coenzyme A -> FADH2 + Trans,Cis-Myristo-2,5-Dienoyl Coenzyme A in the mitochondrion. Medium-Chain Acyl Coenzyme A Dehydrogenase (EC 1.3.8.7, 1.3.8.8, 1.3.8.9, 1.3.99.-), encoded by ACADVL or ACADL or ACADM or ACAD9. PMID 1047780, 8973539, 11135616.
- H2O + Trans,Cis-Myristo-2,5-Dienoyl Coenzyme A -> Cis-(3S)-Hydroxytetradec-5-Enoyl Coenzyme A in the mitochondrion. Enoyl Coenzyme A Hydratase (EC 4.2.1.17), encoded by HADHA or ECHS1. PMID 9568246, 7923814, 9920399, 10407780.
- NAD+ + Cis-(3S)-Hydroxytetradec-5-Enoyl Coenzyme A -> H+ + NADH + 3-Oxomyrist-5-Enoyl Coenzyme A in the mitochondrion. 3-Hydroxyacyl Coenzyme A Dehydrogenase (EC 1.1.1.35, 1.1.1.211), encoded by HSD17B10 or HADHA or HADH. PMID 8319713, 11427448, 9920399, 7923814.
- CoA + 3-Oxomyrist-5-Enoyl Coenzyme A -> Acetyl Coenzyme A + Cis-Dodec-3-Enoyl Coenzyme A in the mitochondrion. Acetyl Coenzyme A C-Acyltransferase (EC 2.3.1.16, 1.1.1.211), encoded by HADHA or HADHB or ACAA2. PMID 9920399, 9568246, 7923814.
- H2O + NAD+ + CoA + FAD + Stearoyl Coenzyme A (N-C18:0 Coenzyme A) -> H+ + NADH + Acetyl Coenzyme A + FADH2 + Palmitoyl Coenzyme A (N-C16:0 Coenzyme A) in the mitochondrion. Beta Oxidation of Long Chain Fatty Acid (EC 1.3.99.3), encoded by ACADM or ACADM or ACADS or ACADS. PMID 2565344, 3035565. TV Other enzymes: 1.3.3.6, 4.2.1.74, 4.2.1.17, 1.1.1.35, 1.1.1.211
- H2O + FAD + Stearoyl Coenzyme A (N-C18:0 Coenzyme A) -> FADH2 + (S)-3-Hydroxyoctadecanoyl Coenzyme A in the mitochondrion. Fatty Acid Beta Oxidation (C18->C18Oh), Mitochondrial, encoded by ACADVL and HADHA. PMID 11751554.
- (S)-3-Hydroxyoctadecanoyl Coenzyme A [mitochondrion] <-> (S)-3-Hydroxyoctadecanoyl Coenzyme A [cytosol]. Transport of (S)-3-Hydroxyoctadecanoyl Coenzyme A from Mitochondria into the Cytosol, encoded by DBI. PMID 20511713, 11859412, 16908521, 8001684. acyl coA binding protein is localized in cytosol, nucelus, golgi, E.R., mitochondrial inter memebrane space. In mitochondria its released when the integrity of the organelle is compromised. It has wide role in lipid metabolism, also acts as a coA transporter between different cellular compartments. can transport accumulated acyl coAs from cutosol into mitochondria for beta oxidation or into cytosol for either transport into other compartemnts or for elliciting signalling cascades.
- FAD + Stearoyl Coenzyme A (N-C18:0 Coenzyme A) -> FADH2 + (2E)-Octadecenoyl Coenzyme A in the mitochondrion. Medium-Chain Acyl Coenzyme A Dehydrogenase (EC 1.3.8.7, 1.3.8.8, 1.3.8.9, 1.3.99.-), encoded by ACADVL or ACADL or ACADM or ACAD9.
- FAD + Arachidoyl Coenzyme A -> FADH2 + (2E)-Eicosenoyl Coenzyme A in the mitochondrion. Medium-Chain Acyl Coenzyme A Dehydrogenase (EC 1.3.8.7, 1.3.8.8, 1.3.8.9, 1.3.99.-), encoded by ACADVL or ACADL or ACADM or ACAD9.
- H2O + (2E)-Eicosenoyl Coenzyme A -> 3-Hydroxyeicosanoyl Coenzyme A in the mitochondrion. Enoyl Coenzyme A Hydratase (EC 4.2.1.17), encoded by HADHA or ECHS1.
- NAD+ + 3-Hydroxyeicosanoyl Coenzyme A -> H+ + NADH + 3-Oxoeicosanoyl Coenzyme A in the mitochondrion. 3-Hydroxyacyl Coenzyme A Dehydrogenase (EC 1.1.1.35, 1.1.1.211), encoded by HSD17B10 or HADHA or HADH.
- CoA + 3-Oxoeicosanoyl Coenzyme A -> Acetyl Coenzyme A + Stearoyl Coenzyme A (N-C18:0 Coenzyme A) in the mitochondrion. Acetyl Coenzyme A C-Acyltransferase (EC 2.3.1.16, 1.1.1.211), encoded by HADHA or HADHB or ACAA2.
- 10 H2O + 10 NAD+ + 10 CoA + 6 FAD + Adrenoyl Coenzyme A -> 10 H+ + 10 NADH + 11 Acetyl Coenzyme A + 6 FADH2 in the mitochondrion. Enoyl Coenzyme A Hydratase (EC 4.2.1.17, 1.1.1.35, 1.1.1.211, 1.3.8.7, 1.3.8.8, 1.3.8.9, 2.3.1.16), encoded by ACAA1 or HSD17B10 or ACADVL or HADHA or ACADL or ACADM or ECHS1 or HADHB or HADH or ACAA2 or ACAD9.
- 2 H+ + FAD + Cis,Cis-3,6-Dodecadienoyl Coenzyme A -> FADH2 + Trans,Cis-Lauro-2,6-Dienoyl Coenzyme A in the mitochondrion. Dodecenoyl Coenzyme A Isomerase (EC 5.3.3.8, 5.3.3.-), encoded by ECH1 or ECI1 or ECI2. PMID 10407780.
- Trans-2-Cis,Cis-5,8-Tetradecatrienoyl Coenzyme A <-> (3E,5Z,8Z)-Tetradecatrienoyl Coenzyme A in the mitochondrion. Dodecenoyl Coenzyme A Isomerase (EC 5.3.3.8), encoded by ECI1 or ECI2 or EHHADH. PMID 10407780, 7775433.
- (3E,5Z,8Z)-Tetradecatrienoyl Coenzyme A <-> Trans-2-Cis,Cis-4,8-Tetradecatrienoyl Coenzyme A in the mitochondrion. RE3000M (EC 2.3.1.16), encoded by ECH1. PMID 10407780, 7775433.
- H+ + NADPH + Trans-2-Cis,Cis-4,8-Tetradecatrienoyl Coenzyme A <-> NADP+ + Trans-3-Cis-8-Tetradecadienoyl Coenzyme A in the mitochondrion. 2,4-Dienoyl Coenzyme A Reductase (NADPH) (EC 1.3.1.34), encoded by DECR1. PMID 10407780, 7775433.
- Trans-2-Cis-8-Tetradecadienoyl Coenzyme A <-> Trans-3-Cis-8-Tetradecadienoyl Coenzyme A in the mitochondrion. Dodecenoyl Coenzyme A Isomerase (EC 5.3.3.8), encoded by ECI1 or ECI2 or EHHADH. PMID 10407780, 7775433.
- Oxygen + Cis,Cis-Myristo-5,8-Dienoyl Coenzyme A -> Hydrogen Peroxide + Trans-2-Cis,Cis-5,8-Tetradecatrienoyl Coenzyme A in the mitochondrion. Acyl Coenzyme A Oxidase (EC 1.3.3.6), encoded by ACOX1. PMID 10407780, 7775433.
- 3Z,7Z,10Z-Hexadecatrienoyl Coenzyme A <-> Trans,Cis,Cis-2,7,10-Hexadecatrienoyl Coenzyme A in the mitochondrion. Dodecenoyl Coenzyme A Isomerase (EC 5.3.3.8), encoded by ECI1 or ECI2 or EHHADH. PMID 10407780, 7775433.
- Malonyl Coenzyme A + Acyl Carrier Protein <-> CoA + Malonyl-[Acyl-Carrier Protein] in the mitochondrion. Malonyl Coenzyme A-Acp Transacylase, Mitochondrial (EC 2.3.1.39), encoded by MCAT or MCAT. PMID 12882974.
- H2O + Dodecanoyl-ACP (N-C12:0ACP) <-> H+ + Acyl Carrier Protein + Dodecanoic Acid in the cytosol. Fatty-Acyl-Acp Hydrolase (EC 3.1.2.14), encoded by OLAH. PMID 9159116. NCD rxn is now charge balanced - NCD
- H2O + Myristoyl-ACP (N-C14:0ACP) <-> H+ + Acyl Carrier Protein + Tetradecanoic Acid in the cytosol. Fatty-Acyl-Acp Hydrolase (EC 3.1.2.14), encoded by OLAH. PMID 9159116. NCD rxn is now charge balanced - NCD
- H2O + Cis-Tetradec-7-Enoyl-[Acyl-Carrier Protein] (N-C14:1) <-> H+ + Acyl Carrier Protein + 9E-Tetradecenoic Acid (N-C14:1) in the cytosol. Fatty-Acyl-Acp Hydrolase (EC 3.1.2.14), encoded by OLAH. PMID 9159116.
- H2O + Palmitoyl-ACP (N-C16:0ACP) <-> H+ + Acyl Carrier Protein + Hexadecanoate (N-C16:0) in the cytosol. Fatty-Acyl-Acp Hydrolase (EC 3.1.2.14), encoded by OLAH or FASN. PMID 9159116.
- H2O + Cis-Hexadec-9-Enoyl-[Acyl-Carrier Protein] (N-C16:1) <-> H+ + Acyl Carrier Protein + Hexadecenoate (N-C16:1) in the cytosol. Fatty-Acyl-Acp Hydrolase (EC 3.1.2.14), encoded by OLAH. PMID 9159116.
- H2O + Octadecanoyl-ACP (N-C18:0ACP) <-> H+ + Acyl Carrier Protein + Octadecanoate (N-C18:0) in the cytosol. Fatty-Acyl-Acp Hydrolase (EC 3.1.2.14), encoded by OLAH. PMID 9159116.
- H2O + Cis-Octadec-11-Enoyl-[Acyl-Carrier Protein] (N-C18:1) <-> H+ + Acyl Carrier Protein + Octadecenoate (N-C18:1) in the cytosol. Fatty-Acyl-Acp Hydrolase (EC 3.1.2.14), encoded by OLAH. PMID 9159116.
- H2O + Linoleic Acid ACP (All Cis) <-> H+ + Acyl Carrier Protein + Linoleate in the cytosol. Fatty-Acyl-Acp Hydrolase (EC 3.1.2.14), no gene assigned. PMID 9159116.
- H2O + Linoelaidic Acid ACP (All Trans) <-> H+ + Acyl Carrier Protein + Linoelaidic Acid (All Trans C18:2) in the cytosol. Fatty-Acyl-Acp Hydrolase (EC 3.1.2.14), no gene assigned. PMID 9159116.
- H2O + Octadecynoyl-ACP (N-C18:2ACP) <-> H+ + Acyl Carrier Protein + Octadecadienoate (N-C18:2) in the cytosol. Fatty-Acyl-Acp Hydrolase (EC 3.1.2.14), encoded by OLAH. PMID 9159116.
- Acetyl Coenzyme A + Acyl Carrier Protein <-> CoA + Acetyl-ACP in the cytosol. Acetyl Coenzyme A Acp Transacylase (EC 2.3.1.38), encoded by FASN. PMID 11756679, 15507492. tv rxn is now charge balanced; removed h - NCD
- Acyl Carrier Protein + Malonyl Coenzyme A <-> CoA + Malonyl-[Acyl-Carrier Protein] in the cytosol. Malonyl Coenzyme A-Acp Transacylase (EC 2.3.1.85), encoded by FASN. PMID 11756679, 15507492.
- ATP + CoA + Linoelaidic Acid (All Trans C18:2) <-> AMP + Diphosphate + (6Z,9Z)-Octadecadienoyl Coenzyme A in the cytosol. Fatty-Acid- Coenzyme A Ligase (EC 6.2.1.3), encoded by ACSL1. PMID 15292367.
- H2O + (6Z,9Z)-Octadecadienoyl Coenzyme A -> H+ + CoA + Linoelaidic Acid (All Trans C18:2) in the cytosol. Palmitoyl Coenzyme A Hydrolase (EC 3.1.2.2), encoded by ACOT7 or ACOT2 or BAAT or ACOT4 or ACOT1 or ACOT6 or LOC344967.
- ATP + CoA + Linoleate <-> AMP + Diphosphate + Linoleic Coenzyme A in the cytosol. Fatty-Acid- Coenzyme A Ligase (EC 6.2.1.3), encoded by ACSL1 or ACSL4 or ACSBG2 or ACSL3. PMID 15292367.
- H+ + Linoleic Coenzyme A + Malonyl Coenzyme A -> CO2 + CoA + 3-Oxoeicosa-Cis,Cis-11,14-Dienoyl Coenzyme A in the cytosol. RE3161, encoded by ELOVL4 or ELOVL6 or ELOVL5 or ELOVL2. PMID 10970790.
- H+ + NADPH + 3-Oxoeicosa-Cis,Cis-11,14-Dienoyl Coenzyme A <-> NADP+ + (3S)-Hydroxy-Eicosa-Cis,Cis-11,14-Dienoyl Coenzyme A in the cytosol. RE3162, no gene assigned. PMID 10970790.
- (3S)-Hydroxy-Eicosa-Cis,Cis-11,14-Dienoyl Coenzyme A <-> H2O + Trans,Cis,Cis-2,11,14-Eicosatrienoyl Coenzyme A in the cytosol. RE3163, no gene assigned. PMID 10970790.
- H+ + NADPH + Trans,Cis,Cis-2,11,14-Eicosatrienoyl Coenzyme A <-> NADP+ + (11Z,14Z)-Icosadienoyl Coenzyme A in the cytosol. RE3164, no gene assigned. PMID 10970790.
- H2O + (11Z,14Z)-Icosadienoyl Coenzyme A -> H+ + CoA + Cis,Cis-11,14-Eicosadienoic Acid in the cytosol. Acylcoa Hydrolase, Cis, Cis-11, 14-Eicosadienoyl Coenzyme A (EC 3.1.2.2), no gene assigned. hydrolysis of acylCoA to release the free fatty acids. One proton added to product side for mass and element balancing.
- H2O + (11Z,14Z)-Icosadienoyl Coenzyme A -> H+ + CoA + 11Z,14Z-Eicosadienoic Acid in the cytosol. Palmitoyl Coenzyme A Hydrolase (EC 3.1.2.2), encoded by ACOT7 or ACOT2 or BAAT or ACOT4 or ACOT1 or ACOT6 or LOC344967.
- L-Carnitine + (11Z,14Z)-Icosadienoyl Coenzyme A <-> CoA + 11Z,14Z-Eicosadienoylcarnitine in the cytosol. Carnitine O-Palmitoyltransferase (EC 2.3.1.21), encoded by CPT1A or CPT1C or CPT1B.
- H2O + Trans,Cis,Cis-2,11,14-Eicosatrienoyl Coenzyme A -> H+ + CoA + Trans,Cis,Cis-2,11,14-Eicosatrienoic Acid in the cytosol. Hydrolysis of Trans, Cis, Cis-2, 11, 14-Eicosatrienoyl Coenzyme A to Trans, Cis, Cis-2, 11, 14-Eicosatrienoic Acid (EC 3.1.2.2), encoded by ACOT1 or ACOT7 or ACOT11 or ACOT13. PMID 11755680. Acyl-CoA thioesterases are a group of enzymes that catalyze the hydrolysis of acyl-CoAs to the free fatty acid and coenzyme A (CoASH), providing the potential to regulate intracellular levels of acyl-CoAs, free fatty acids and CoASH. These enzymes are localized in almost all cellular compartments such as endoplasmic reticulum, cytosol, mitochondrial and peroxisomes. Acyl-CoA thioesterases are highly regulated by peroxisome proliferator-activated receptors (PPARs), and other nutritional factors, which has led to the conclusion that they are involved in lipid metabolism. Cellular locations of th
- H2O + Linoleic Coenzyme A -> H+ + CoA + Linoleate in the cytosol. Palmitoyl Coenzyme A Hydrolase (EC 3.1.2.2), encoded by ACOT7 or ACOT2 or BAAT or ACOT4 or ACOT1 or ACOT6 or LOC344967.
- Oxygen + H+ + NADPH + Linoleate -> H2O + NADP+ + 9,10-Epoxyoctadecenoic acid (9(10)-EpOME) in the cytosol. Formation of 9 (10)-Epome (EC 1.14.14.1), encoded by CYP2D6. PMID 21962087. smiley solution for gap filling
- ATP + CoA + Octadecenoate (N-C18:1) -> AMP + Diphosphate + Octadecenoyl Coenzyme A (N-C18:1 Coenzyme A) in the cytosol. C181 Fatty Acid Activation (EC 6.2.1.3), encoded by ACSL1 or ACSL3 or ACSL3 or ACSL4 or ACSBG2. TV catalyzed by acyl-CoA synthetases
- ATP + CoA + Octadecanoate (N-C18:0) -> AMP + Diphosphate + Stearoyl Coenzyme A (N-C18:0 Coenzyme A) in the cytosol. C180 Fatty Acid Activation (EC 6.2.1.3), encoded by ACSL3 or ACSL5 or ACSL3 or ACSL1. TV catalyzed by acyl-CoA synthetases
- ATP + CoA + Hexadecenoate (N-C16:1) -> AMP + Diphosphate + Trans-Hexadec-2-Enoyl Coenzyme A in the cytosol. Long-Chain-Fatty-Acid---Coa Ligase (EC 6.2.1.3), encoded by ACSL4 or ACSL3 or ACSBG2 or SLC27A2 or ACSL1 or ACSL6 or ACSL5. PMID 8584017.
- ATP + CoA + Hexadecenoate (N-C16:1) <-> AMP + Diphosphate + Palmitoleyl Coenzyme A in the cytosol. Fatty-Acid- Coenzyme A Ligase (Hexadecenoate) (EC 3.1.2.14), encoded by ACSL1 or ACSBG2.
- H2O + Palmitoleyl Coenzyme A -> H+ + CoA + Hexadecenoate (N-C16:1) in the cytosol. Palmitoyl Coenzyme A Hydrolase (EC 3.1.2.2), encoded by ACOT7 or ACOT2 or BAAT or ACOT4 or ACOT1 or ACOT6 or LOC344967.
- ATP + CoA + Hexadecanoate (N-C16:0) -> AMP + Diphosphate + Palmitoyl Coenzyme A (N-C16:0 Coenzyme A) in the cytosol. C160 Fatty Acid Activation (EC 6.2.1.3), encoded by ACSL3 or ACSL5 or ACSL1 or ACSL3 or ACSL4 or ACSBG2. PMID 1531127. TV catalyzed by acyl-CoA synthetases
- H2O + Palmitoyl Coenzyme A (N-C16:0 Coenzyme A) -> H+ + CoA + Hexadecanoate (N-C16:0) in the cytosol. Hydrolysis of Hexadecenoyl Coenzyme A (N-C16:1CoA) to Hexadecanoate (EC 3.1.2.2), no gene assigned. hydrolysis of acylCoA to release the free fatty acids. One proton added to product side for mass and element balancing.
- ATP + CoA + Tetradecanoic Acid -> AMP + Diphosphate + Myristoyl Coenzyme A in the cytosol. Fatty-Acid- Coenzyme A Ligase (Tetradecanoate) (EC 6.2.1.3), encoded by ACSL3.
- H2O + Myristoyl Coenzyme A -> H+ + CoA + Tetradecanoic Acid in the cytosol. Palmitoyl Coenzyme A Hydrolase (EC 3.1.2.2), encoded by ACOT7 or ACOT2 or BAAT or ACOT4 or ACOT1 or ACOT6 or LOC344967.
- CoA + Tetradecanoylcarnitine <-> L-Carnitine + Myristoyl Coenzyme A in the cytosol. Carnitine O-Palmitoyltransferase (EC 2.3.1.21), encoded by CPT1A or CPT1C or CPT1B.
- CoA + Dodecanoylcarnitine <-> L-Carnitine + Lauroyl Coenzyme A in the cytosol. Carnitine O-Palmitoyltransferase (EC 2.3.1.21), encoded by CPT1A or CPT1C or CPT1B.
- CoA + Tridecanoylcarnitine <-> L-Carnitine + Tridecanoyl Coenzyme A in the cytosol. Carnitine O-Palmitoyltransferase (EC 2.3.1.21), encoded by CPT1A or CPT1C or CPT1B.
- H2O + Tridecanoyl Coenzyme A -> H+ + CoA + Tridecanoic Acid in the cytosol. Palmitoyl Coenzyme A Hydrolase (EC 3.1.2.2), encoded by ACOT7 or ACOT2 or BAAT or ACOT4 or ACOT1 or ACOT6 or LOC344967.
- L-Carnitine + Cis-Myrist-7-Enoyl Coenzyme A <-> CoA + Tetradecenoylcarnitine(7) in the cytosol. Carnitine O-Palmitoyltransferase (EC 2.3.1.21), encoded by CPT1A or CPT1C or CPT1B.
- L-Carnitine + 5Z-Tetradecenoyl Coenzyme A <-> CoA + Tetradecenoylcarnitine(9) in the cytosol. Carnitine O-Palmitoyltransferase (EC 2.3.1.21), encoded by CPT1A or CPT1C or CPT1B.
- L-Carnitine + 10Z-Heptadecenoyl Coenzyme A <-> CoA + Heptadecenoylcarnitine(7) in the cytosol. Carnitine O-Palmitoyltransferase (EC 2.3.1.21), encoded by CPT1A or CPT1C or CPT1B.
- L-Carnitine + 9Z-Heptadecenoyl Coenzyme A <-> CoA + Heptadecenoylcarnitine(8) in the cytosol. Carnitine O-Palmitoyltransferase (EC 2.3.1.21), encoded by CPT1A or CPT1C or CPT1B.
- CoA + Octadecenoylcarnitine(7) <-> L-Carnitine + 11Z-Octadecenoyl Coenzyme A in the cytosol. Carnitine O-Palmitoyltransferase (EC 2.3.1.21), encoded by CPT1A or CPT1C or CPT1B.
- L-Carnitine + 7Z-Octadecenoyl Coenzyme A <-> CoA + Octadecenoylcarnitine(11) in the cytosol. Carnitine O-Palmitoyltransferase (EC 2.3.1.21), encoded by CPT1A or CPT1C or CPT1B.
- CoA + Nonadecanoylcarnitine <-> L-Carnitine + Nonadecanoyl Coenzyme A in the cytosol. Carnitine O-Palmitoyltransferase (EC 2.3.1.21), encoded by CPT1A or CPT1C or CPT1B.
- H2O + Nonadecanoyl Coenzyme A -> H+ + CoA + Nonadecanoic Acid in the cytosol. Palmitoyl Coenzyme A Hydrolase (EC 3.1.2.2), encoded by ACOT7 or ACOT2 or BAAT or ACOT4 or ACOT1 or ACOT6 or LOC344967.
- L-Carnitine + 13Z-Eicosenoyl Coenzyme A <-> CoA + Eicosenoylcarnitine(7) in the cytosol. Carnitine O-Palmitoyltransferase (EC 2.3.1.21), encoded by CPT1A or CPT1C or CPT1B.
- L-Carnitine + 11Z-Eicosenoyl Coenzyme A <-> CoA + Eicosenoylcarnitine(9) in the cytosol. Carnitine O-Palmitoyltransferase (EC 2.3.1.21), encoded by CPT1A or CPT1C or CPT1B.
- L-Carnitine + 9Z-Eicosenoyl Coenzyme A <-> CoA + Eicosenoylcarnitine(11) in the cytosol. Carnitine O-Palmitoyltransferase (EC 2.3.1.21), encoded by CPT1A or CPT1C or CPT1B.
- L-Carnitine + 8Z,11Z-Eicosadienoyl Coenzyme A <-> CoA + 8Z,11Z-Eicosadienoylcarnitine in the cytosol. Carnitine O-Palmitoyltransferase (EC 2.3.1.21), encoded by CPT1A or CPT1C or CPT1B.
- L-Carnitine + 5Z,8Z,11Z-Eicosatrienoyl Coenzyme A <-> CoA + 5Z,8Z,11Z-Eicosatrienoylcarnitine in the cytosol. Carnitine O-Palmitoyltransferase (EC 2.3.1.21), encoded by CPT1A or CPT1C or CPT1B.
- CoA + Heneicosanoylcarnitine <-> L-Carnitine + Heneicosanoyl Coenzyme A in the cytosol. Carnitine O-Palmitoyltransferase (EC 2.3.1.21), encoded by CPT1A or CPT1C or CPT1B.
- H2O + Heneicosanoyl Coenzyme A -> H+ + CoA + Heneicosanoic Acid in the cytosol. Palmitoyl Coenzyme A Hydrolase (EC 3.1.2.2), encoded by ACOT7 or ACOT2 or BAAT or ACOT4 or ACOT1 or ACOT6 or LOC344967.
- CoA + Docosanoylcarnitine <-> L-Carnitine + Docosanoyl Coenzyme A in the cytosol. Carnitine O-Palmitoyltransferase (EC 2.3.1.21), encoded by CPT1A or CPT1C or CPT1B.
- L-Carnitine + Docosenoyl Coenzyme A <-> CoA + Docosenoylcarnitine in the cytosol. Carnitine O-Palmitoyltransferase (EC 2.3.1.21), encoded by CPT1A or CPT1C or CPT1B.
- L-Carnitine + 11Z-Docosenoyl Coenzyme A <-> CoA + Docosenoylcarnitine(11) in the cytosol. Carnitine O-Palmitoyltransferase (EC 2.3.1.21), encoded by CPT1A or CPT1C or CPT1B.
- CoA + Octadecatrienoylcarnitine <-> L-Carnitine + Alpha-Linolenoyl Coenzyme A in the cytosol. Carnitine O-Palmitoyltransferase (EC 2.3.1.21), encoded by CPT1A or CPT1C or CPT1B.
- L-Carnitine + 11Z,14Z,17Z-Eicosatrienoyl Coenzyme A <-> CoA + 11Z,14Z,17Z-Eicosatrienoylcarnitine in the cytosol. Carnitine O-Palmitoyltransferase (EC 2.3.1.21), encoded by CPT1A or CPT1C or CPT1B.
- L-Carnitine + 13Z,16Z,19Z-Docosatrienoyl Coenzyme A <-> CoA + 13Z,16Z,19Z-Docosatrienoylcarnitine in the cytosol. Carnitine O-Palmitoyltransferase (EC 2.3.1.21), encoded by CPT1A or CPT1C or CPT1B.
- L-Carnitine + 10Z,13Z,16Z,19Z-Docosatetraenoyl Coenzyme A <-> CoA + 10Z,13Z,16Z,19Z-Docosatetraenoylcarnitine in the cytosol. Carnitine O-Palmitoyltransferase (EC 2.3.1.21), encoded by CPT1A or CPT1C or CPT1B.
- L-Carnitine + 13Z,16Z-Docosadienoyl Coenzyme A <-> H+ + CoA + 13Z,16Z-Docosadienoylcarnitine in the cytosol. Carnitine O-Palmitoyltransferase (EC 2.3.1.21), encoded by CPT1A or CPT1C or CPT1B.
- L-Carnitine + 10Z,13Z,16Z-Docosatrienoyl Coenzyme A <-> CoA + 10Z,13Z,16Z-Docosatrienoylcarnitine in the cytosol. Carnitine O-Palmitoyltransferase (EC 2.3.1.21), encoded by CPT1A or CPT1C or CPT1B.
- L-Carnitine + 12Z,15Z,18Z,21Z-Tetracosatetraenoyl Coenzyme A <-> CoA + 12Z,15Z,18Z,21Z-Tetracosatetraenoylcarnitine in the cytosol. Carnitine O-Palmitoyltransferase (EC 2.3.1.21), encoded by CPT1A or CPT1C or CPT1B.
- ATP + CoA + Alpha-Linolenate <-> AMP + Diphosphate + Alpha-Linolenoyl Coenzyme A in the cytosol. Fatty-Acid- Coenzyme A Ligase (EC 6.2.1.3), encoded by ACSL1. PMID 15292367.
- H2O + Alpha-Linolenoyl Coenzyme A -> H+ + CoA + Alpha-Linolenate in the cytosol. Palmitoyl Coenzyme A Hydrolase (EC 3.1.2.2), encoded by ACOT7 or ACOT2 or BAAT or ACOT4 or ACOT1 or ACOT6 or LOC344967.
- H2O + 11Z-Octadecenoyl Coenzyme A -> H+ + CoA + Vaccenic Acid in the cytosol. Palmitoyl Coenzyme A Hydrolase (EC 3.1.2.2), encoded by ACOT7 or ACOT2 or BAAT or ACOT4 or ACOT1 or ACOT6 or LOC344967.
- ATP + CoA + Vaccenic Acid <-> AMP + Diphosphate + 11-Octadecenoyl Coenzyme A in the cytosol. Fatty-Acid- Coenzyme A Ligase (EC 6.2.1.3), encoded by ACSL1. PMID 15292367.
- H2O + Lauroyl Coenzyme A -> H+ + CoA + Dodecanoic Acid in the cytosol. Palmitoyl Coenzyme A Hydrolase (EC 3.1.2.2), encoded by ACOT7 or ACOT2 or BAAT or ACOT4 or ACOT1 or ACOT6 or LOC344967.
- ATP + CoA + Arachidic Acid -> AMP + Diphosphate + Arachidoyl Coenzyme A in the cytosol. Fatty-Acid- Coenzyme A Ligase (EC 6.2.1.3), encoded by ACSL1. PMID 15292367.
- ATP + CoA + Phytanate <-> AMP + Diphosphate + Phytanoyl Coenzyme A in the cytosol. Fatty-Acid- Coenzyme A Ligase (EC 6.2.1.3), encoded by SLC27A2.
- ATP + CoA + Lignocerate -> AMP + Diphosphate + Tetracosanoyl Coenzyme A in the cytosol. Fatty-Acid- Coenzyme A Ligase (EC 6.2.1.3), encoded by ACSL1. PMID 15292367.
- ATP + CoA + Nervonic Acid -> AMP + Diphosphate + Cis-15-Tetracosenoyl Coenzyme A in the cytosol. Fatty-Acid- Coenzyme A Ligase (EC 6.2.1.3), encoded by ACSL1. PMID 15292367.
- CoA + ATP + Butyrate -> AMP + Diphosphate + Butanoyl Coenzyme A in the mitochondrion. Fatty-Acid- Coenzyme A Ligase (Butanoate), Mitochondrial (EC 6.2.1.2), encoded by ACSM1. PMID 11470804, 3297476. JLR changed EC from 6.2.1.3 (long chain fatty-acyl CoA ligase) to 6.2.1.2 (butyrate-CoA ligase) - NCD
- ATP + CoA + Octanoate (N-C8:0) -> AMP + Diphosphate + Octanoyl Coenzyme A (N-C8:0 Coenzyme A) in the cytosol. Fatty-Acid- Coenzyme A Ligase (Octanoate) (EC 6.2.1.2), encoded by ACSL3 or ACSL3. JLR Also 6.2.1.3
- NAD+ + CoA + Oxygen + H2O + (9Z,12Z,15Z,18Z)-Tetracosatetraenoyl Coenzyme A -> H+ + NADH + Acetyl Coenzyme A + Hydrogen Peroxide + Adrenoyl Coenzyme A in the peroxisome. Beta Oxidation of Long Chain Fatty Acid (EC 4.2.1.74), encoded by (ACOX1 and HSD17B4 and ACAA1) or (ACOX1 and ACAA1 and EHHADH) or (ACAA1 and ACOX1 and EHHADH) or (HSD17B4 and ACAA1 and ACOX1). _1 round beta ox - - in peroxisome, no fad, 1ste set of beta-ox is by acyl-coa oxidase (passes electrons directly to o2 -> h2o2) peroxisomal (very long chain FA) c24:4,n-6 -> c22:4, n-6 - final '6' in abbreviation indicates omega6 FA 4 step FAO lumped for 2 rounds  also includes EC 1.1.1.35, 1.1.1.211, 1.3.3.6, 4.2.1.17, 4.2.1.74 NJ
- Acetyl Coenzyme A + L-Carnitine <-> CoA + O-Acetylcarnitine in the peroxisome. Carnitine O-Acetyltransferase, Reverse Direction, Peroxisomal (EC 2.3.1.7), encoded by CRAT. PMID 7829107.
- CoA + 3-Oxolinoleoyl Coenzyme A <-> Acetyl Coenzyme A + Cis,Cis-Palmito-7,10-Dienoyl Coenzyme A in the peroxisome. Acetyl Coenzyme A C-Acyltransferase (EC 2.3.1.16), encoded by ACAA1. PMID 10407780, 7923814, 9568246, 9920399.

Subsystem: Fatty acid oxidation